SGO2 (Homo sapiens): relations recorded in Comparative Toxicogenomics Database
Gene-to-gene relations here were derived automatically, often by joining two papers through a shared chemical. They need not mean that one gene acts on the other.

SGO2 has its expression controlled by PPARA [PMID 19710929].
SGO2 is affected by (-)-epigallocatechin 3-gallate [PMID 22079256]; 1,1,1-Trichloro-2-(o-chlorophenyl)-2-(p-chlorophenyl)ethane [PMID 18204070]; 17beta-estradiol [PMID 19167446]; 2,3,7,8-tetrachlorodibenzodioxine [PMID 22574217]; 2-methylcholine [PMID 21179406]; 4,4'-sulfonyldiphenol [PMID 27685785]; Arsenic [PMID 25304211]; Dasatinib [PMID 20579391]; Enterolactone [PMID 19167446]; FR900359 [PMID 37730182]; N(alpha)-methyl-L-tryptophan [PMID 31054353]; N-Nitrosopyrrolidine [PMID 32234424]; N-methyl-4-phenylpyridinium [PMID 24810058]; Resveratrol [PMID 19167446]; aflatoxin B1 [PMID 20106945, 27153756]; all-trans-retinoic acid [PMID 33167477]; aristolochic acid A [PMID 33212167]; azathioprine [PMID 22623647]; benzo[a]pyrene [PMID 21632981, 27901495]; benzo[a]pyrene diol epoxide I [PMID 19150397, 20382639]; bisphenol A [PMID 19490990, 23142537, 25181051, 29275510, 30816183, 32528016 and 1 more]; caffeine [PMID 35688186]; calcitriol [PMID 21592394]; cisplatin [PMID 27594783]; copper(II) sulfate [PMID 19549813].
SGO2 is affected by coumestrol [PMID 19167446]; cyclosporin A [PMID 20106945, 21632981, 25562108]; deguelin [PMID 33512557]; diallyl trisulfide [PMID 34995734]; dicrotophos [PMID 28302478]; diethylstilbestrol [PMID 36621641]; doxorubicin [PMID 29803840]; folic acid [PMID 24657277]; formaldehyde [PMID 23649840]; fragrance [PMID 24768652]; hydrogen peroxide [PMID 20044591]; irinotecan [PMID 18927307]; leflunomide [PMID 28988120]; lucanthone [PMID 21148553]; methotrexate [PMID 24657277]; methylparaben [PMID 31745603]; paracetamol [PMID 22230336]; picoxystrobin [PMID 33512557]; pirinixic acid [PMID 19710929]; potassium chromate [PMID 22079256]; progesterone [PMID 21795739]; quercetin [PMID 21632981]; rotenone [PMID 28374803, 29955902, 33512557]; sodium arsenite [PMID 29301061]; sulforaphane [PMID 31838189].
SGO2 is affected by sunitinib [PMID 31533062]; testosterone [PMID 21592394]; troglitazone [PMID 19140230]; valproic acid [PMID 23179753, 25979313, 27188386, 29154799]; vorinostat [PMID 27188386].